MNXR147737: N-acyl-D-mannosamine:NAD+ 1-oxidoreductase

Reaction: NADH (MNXM10) + an N-acyl-D-mannosaminolactone (MNXM5235) = N-Acyl-D-mannosamine (MNXM731943) + NAD(+) (MNXM8)
Not balanced or not checked.
Compounds:
- NADH (MNXM10; chebi:57945), C21H27N7O14P2, charge -2, SMILES NC(=O)C1=CN([C@@H]2O[C@H](COP(=O)([O-])OP(=O)([O-])OC[C@H]3O[C@@H](N4C=NC5=C4N=CN=C5N)[C@H](O)[C@@H]3O)[C@@H](O)[C@H]2O)C=CC1
- an N-acyl-D-mannosaminolactone (MNXM5235; chebi:17970), C7H10NO6*, charge 0, SMILES [*]C(=O)N[C@@H]1C(=O)O[C@H](CO)[C@@H](O)[C@@H]1O
- N-Acyl-D-mannosamine (MNXM731943; seedM:cpd11714), C7H12NO6*, charge 0, SMILES [*]C(=O)N[C@@H]1C(O)O[C@H](CO)[C@@H](O)[C@@H]1O
- NAD(+) (MNXM8; chebi:57540), C21H26N7O14P2, charge -1, SMILES NC(=O)C1=CC=C[N+]([C@@H]2O[C@H](COP(=O)([O-])OP(=O)([O-])OC[C@H]3O[C@@H](N4C=NC5=C4N=CN=C5N)[C@H](O)[C@@H]3O)[C@@H](O)[C@H]2O)=C1
EC numbers: 1.1.1.233 (N-acylmannosamine 1-dehydrogenase)

The same reaction in each source database:
- ModelSEED rxn06207 (N-acyl-D-mannosamine:NAD+ 1-oxidoreductase; R02651): NAD + N-Acyl-D-mannosamine = NADH + H+ + N-Acyl-D-mannosaminolactone
